Curated chemical-gene interactions, Comparative Toxicogenomics Database
Organism: Xenopus laevis

Interactions in context:
- the compound binds to and results in increased activity of AR.L protein (PMID 33049310)
- the compound binds to and affects the activity of ESR2.L protein (PMID 33049310)
- the compound binds to and results in increased activity of THRA.L protein (PMID 33049310)

Compound: dodecylamine (MeSH C003935)
